2-(2-((3-(4-chlorophenyl)-1-methyl-1H-pyrazol-5-yloxy)methyl)phenyl)-3-methoxyacrylate
Danio rerio, Comparative Toxicogenomics Database, MeSH C000590225

2-(2-((3-(4-chlorophenyl)-1-methyl-1H-pyrazol-5-yloxy)methyl)phenyl)-3-methoxyacrylate results in increased expression of mRNA:
- dll4, flt1, notch3, nppa, nppb, vegfaa, vegfd (PMID 36796616)

2-(2-((3-(4-chlorophenyl)-1-methyl-1H-pyrazol-5-yloxy)methyl)phenyl)-3-methoxyacrylate results in decreased expression of mRNA:
- flt4, kdr, vegfc, yap1 (PMID 36796616)

Effects on cell and tissue processes:
- 2-(2-((3-(4-chlorophenyl)-1-methyl-1H-pyrazol-5-yloxy)methyl)phenyl)-3-methoxyacrylate results in increased negative regulation of angiogenesis, in Head (PMID 36796616)
- Acetylcysteine inhibits the reaction [2-(2-((3-(4-chlorophenyl)-1-methyl-1H-pyrazol-5-yloxy)methyl)phenyl)-3-methoxyacrylate results in increased negative regulation of angiogenesis], in Embryo, Nonmammalian, Head (PMID 36796616)
- 2-(2-((3-(4-chlorophenyl)-1-methyl-1H-pyrazol-5-yloxy)methyl)phenyl)-3-methoxyacrylate results in increased negative regulation of blood vessel endothelial cell migration, in Embryo, Nonmammalian (PMID 36796616)
- Acetylcysteine inhibits the reaction [2-(2-((3-(4-chlorophenyl)-1-methyl-1H-pyrazol-5-yloxy)methyl)phenyl)-3-methoxyacrylate results in increased negative regulation of blood vessel endothelial cell migration], in Embryo, Nonmammalian (PMID 36796616)
- 2-(2-((3-(4-chlorophenyl)-1-methyl-1H-pyrazol-5-yloxy)methyl)phenyl)-3-methoxyacrylate results in increased negative regulation of sprouting angiogenesis, in Embryo, Nonmammalian (PMID 36796616)
